LAIR1 (leukocyte-associated immunoglobulin-like receptor 1)
Signalling relations curated in SPIKE. Organism: Homo sapiens.

Interacts with: PTPN11 (IP) [PMID 16189514]; PTPN6 (IP) [PMID 10660620, 16189514]; EPCAM (IP) [PMID 16189514]